Antigens, Fungal
Homo sapiens, Comparative Toxicogenomics Database, MeSH D000946

Effects on cell and tissue processes:
- Antigens, Fungal results in decreased sensitization, in Respiratory System (PMID 27232328)
